Drug: Amlodipine besylate (USP)
KEGG drug D00615
Also called: Amlodipine besilate (JP19); Norvasc (TN)

Properties:
  Formula: C20H25ClN2O5. C6H6O3S
  Exact mass: 566.1490
  Mol weight: 567.05

Efficacy:
  Antihypertensive, Vasodilator, Calcium channel blocker

Diseases:
  Hypertension
  Chronic stable angina
  Vasospastic angina

Targets:
  CACNA1-L

Pathways of the targets:
  Calcium signaling pathway (hsa04020)
  Cardiac muscle contraction (hsa04260)
  Adrenergic signaling in cardiomyocytes (hsa04261)
  Vascular smooth muscle contraction (hsa04270)

Metabolism:
  Enzyme: CYP3A4

Class:
  Cardiovascular agent
  DG01575  Calcium channel blocker
  DG01496  Calcium channel L type blocker
  DG03231  Antihypertensive
  DG01928  Dihydropyridine calcium channel blocker
  Metabolizing enzyme substrate
  DG01633  CYP3A/CYP3A4 substrate
  DG02913  CYP3A4 substrate

Products:
  AMLODIPINE BESYLATE (A-S Medication Solutions), AMLODIPINE BESYLATE (A-S Medication Solutions), AMLODIPINE BESYLATE (A-S Medication Solutions), AMLODIPINE BESYLATE (A-S Medication Solutions), AMLODIPINE BESYLATE (A-S Medication Solutions), AMLODIPINE BESYLATE (A-S Medication Solutions), AMLODIPINE BESYLATE (A-S Medication Solutions), AMLODIPINE BESYLATE (A-S Medication Solutions), AMLODIPINE BESYLATE (A-S Medication Solutions), AMLODIPINE BESYLATE (A-S Medication Solutions), AMLODIPINE BESYLATE (A-S Medication Solutions), AMLODIPINE BESYLATE (A-S Medication Solutions), AMLODIPINE BESYLATE (American Health Packaging), AMLODIPINE BESYLATE (American Health Packaging), AMLODIPINE BESYLATE (Aphena Pharma Solutions - Tennessee), AMLODIPINE BESYLATE (Aphena Pharma Solutions - Tennessee), AMLODIPINE BESYLATE (Aphena Pharma Solutions - Tennessee), AMLODIPINE BESYLATE (Aphena Pharma Solutions - Tennessee), AMLODIPINE BESYLATE (Aphena Pharma Solutions - Tennessee), AMLODIPINE BESYLATE (Aphena Pharma Solutions - Tennessee), AMLODIPINE BESYLATE (Aphena Pharma Solutions - Tennessee), AMLODIPINE BESYLATE (Aphena Pharma Solutions - Tennessee), AMLODIPINE BESYLATE (Aphena Pharma Solutions - Tennessee), AMLODIPINE BESYLATE (Aphena Pharma Solutions - Tennessee), AMLODIPINE BESYLATE (Aphena Pharma Solutions - Tennessee), AMLODIPINE BESYLATE (Aphena Pharma Solutions - Tennessee), AMLODIPINE BESYLATE (Aphena Pharma Solutions - Tennessee), AMLODIPINE BESYLATE (Aphena Pharma Solutions - Tennessee), AMLODIPINE BESYLATE (Aphena Pharma Solutions - Tennessee), AMLODIPINE BESYLATE (Aphena Pharma Solutions - Tennessee), AMLODIPINE BESYLATE (Ascend Laboratories), AMLODIPINE BESYLATE (Ascend Laboratories), AMLODIPINE BESYLATE (Aurobindo Pharma Limited), AMLODIPINE BESYLATE (AvKARE), AMLODIPINE BESYLATE (Boswell Pharmacy Services LLC d/b/a BPS Wholesale), AMLODIPINE BESYLATE (Bryant Ranch Prepack), AMLODIPINE BESYLATE (Bryant Ranch Prepack), AMLODIPINE BESYLATE (Bryant Ranch Prepack), AMLODIPINE BESYLATE (Bryant Ranch Prepack), AMLODIPINE BESYLATE (Bryant Ranch Prepack), AMLODIPINE BESYLATE (Bryant Ranch Prepack), AMLODIPINE BESYLATE (Bryant Ranch Prepack), AMLODIPINE BESYLATE (Bryant Ranch Prepack), AMLODIPINE BESYLATE (Bryant Ranch Prepack), AMLODIPINE BESYLATE (Bryant Ranch Prepack), AMLODIPINE BESYLATE (Bryant Ranch Prepack), AMLODIPINE BESYLATE (Bryant Ranch Prepack), AMLODIPINE BESYLATE (Cardinal Health 107), AMLODIPINE BESYLATE (China Resources Saike Pharmaceutical), AMLODIPINE BESYLATE (Cipla USA), AMLODIPINE BESYLATE (Cipla USA), AMLODIPINE BESYLATE (Coupler LLC), AMLODIPINE BESYLATE (Coupler LLC), AMLODIPINE BESYLATE (Direct_Rx), AMLODIPINE BESYLATE (Direct_Rx), AMLODIPINE BESYLATE (Epic Pharma), AMLODIPINE BESYLATE (Exelan Pharmaceuticals), AMLODIPINE BESYLATE (Exelan Pharmaceuticals), AMLODIPINE BESYLATE (GSMS), AMLODIPINE BESYLATE (Legacy Pharmaceutical Packaging), AMLODIPINE BESYLATE (Legacy Pharmaceutical Packaging), AMLODIPINE BESYLATE (Lupin Pharmaceuticals), AMLODIPINE BESYLATE (Major Pharmaceuticals), AMLODIPINE BESYLATE (Mylan Pharmaceuticals), AMLODIPINE BESYLATE (NCS HealthCare of KY), AMLODIPINE BESYLATE (NCS HealthCare of KY), AMLODIPINE BESYLATE (Northwind Health Company), AMLODIPINE BESYLATE (Northwind Health Company), AMLODIPINE BESYLATE (Northwind Health Company), AMLODIPINE BESYLATE (Northwind Health Company), AMLODIPINE BESYLATE (Northwind Health Company), AMLODIPINE BESYLATE (NuCare Pharmaceuticals), AMLODIPINE BESYLATE (NuCare Pharmaceuticals), AMLODIPINE BESYLATE (NuCare Pharmaceuticals), AMLODIPINE BESYLATE (NuCare Pharmaceuticals), AMLODIPINE BESYLATE (NuCare Pharmaceuticals), AMLODIPINE BESYLATE (NuCare Pharmaceuticals), AMLODIPINE BESYLATE (NuCare Pharmaceuticals), AMLODIPINE BESYLATE (Oxford Pharmaceuticals), AMLODIPINE BESYLATE (PD-Rx Pharmaceuticals), AMLODIPINE BESYLATE (PD-Rx Pharmaceuticals), AMLODIPINE BESYLATE (PD-Rx Pharmaceuticals), AMLODIPINE BESYLATE (PD-Rx Pharmaceuticals), AMLODIPINE BESYLATE (PD-Rx Pharmaceuticals), AMLODIPINE BESYLATE (Preferred Pharmaceuticals), AMLODIPINE BESYLATE (Preferred Pharmaceuticals), AMLODIPINE BESYLATE (Preferred Pharmaceuticals), AMLODIPINE BESYLATE (Preferred Pharmaceuticals), AMLODIPINE BESYLATE (Preferred Pharmaceuticals), AMLODIPINE BESYLATE (Preferred Pharmaceuticals), AMLODIPINE BESYLATE (Preferred Pharmaceuticals), AMLODIPINE BESYLATE (Preferred Pharmaceuticals), AMLODIPINE BESYLATE (Proficient Rx LP), AMLODIPINE BESYLATE (Proficient Rx LP), AMLODIPINE BESYLATE (Proficient Rx LP), AMLODIPINE BESYLATE (Proficient Rx LP), AMLODIPINE BESYLATE (Proficient Rx LP), AMLODIPINE BESYLATE (Proficient Rx LP), AMLODIPINE BESYLATE (Proficient Rx LP), AMLODIPINE BESYLATE (Proficient Rx LP), AMLODIPINE BESYLATE (Proficient Rx LP), AMLODIPINE BESYLATE (QPharma), AMLODIPINE BESYLATE (QPharma), AMLODIPINE BESYLATE (Quality Care Products), AMLODIPINE BESYLATE (Quality Care Products), AMLODIPINE BESYLATE (Quallent Pharmaceuticals Health LLC), AMLODIPINE BESYLATE (REMEDYREPACK), AMLODIPINE BESYLATE (REMEDYREPACK), AMLODIPINE BESYLATE (REMEDYREPACK), AMLODIPINE BESYLATE (REMEDYREPACK), AMLODIPINE BESYLATE (REMEDYREPACK), AMLODIPINE BESYLATE (REMEDYREPACK), AMLODIPINE BESYLATE (REMEDYREPACK), AMLODIPINE BESYLATE (REMEDYREPACK), AMLODIPINE BESYLATE (Redpharm Drug), AMLODIPINE BESYLATE (Redpharm Drug), AMLODIPINE BESYLATE (Redpharm Drug), AMLODIPINE BESYLATE (ST. MARY'S MEDICAL PARK PHARMACY), AMLODIPINE BESYLATE (Safecor Health LLC), AMLODIPINE BESYLATE (Teva Pharmaceuticals), AMLODIPINE BESYLATE (Unichem Pharmaceuticals (USA)), AMLODIPINE BESYLATE (Unit Dose Solutions), AMLODIPINE BESYLATE (Zydus Lifesciences Limited), AMLODIPINE BESYLATE (Zydus Pharmaceuticals USA)

Classification:
  Anatomical Therapeutic Chemical (ATC) classification > C CARDIOVASCULAR SYSTEM > C08 CALCIUM CHANNEL BLOCKERS > C08C SELECTIVE CALCIUM CHANNEL BLOCKERS WITH MAINLY VASCULAR EFFECTS > C08CA Dihydropyridine derivatives > C08CA01 Amlodipine
  USP drug classification > Cardiovascular Agents > Calcium Channel Blocking Agents, Dihydropyridines > Amlodipine
  Therapeutic category of drugs in Japan > 2  Agents affecting individual organs > 21  Cardiovascular agents > 217  Vasodilators > 2171  Coronary dilators
  Drug groups > Cardiovascular agent > DG01575  Calcium channel blocker > DG01496  Calcium channel L type blocker > DG00322  Amlodipine
  Drug groups > Cardiovascular agent > DG03231  Antihypertensive > DG01928  Dihydropyridine calcium channel blocker > DG00322  Amlodipine
  Drug groups > Metabolizing enzyme substrate > DG01633  CYP3A/CYP3A4 substrate > DG02913  CYP3A4 substrate > DG00322  Amlodipine
  Target-based classification of drugs > Ion channels > Voltage-gated ion channels > Calcium channels > CACNA1-L
  Drugs listed in the Japanese Pharmacopoeia > Chemicals
  Drug metabolizing enzymes and transporters [br08309.html] > Drug metabolizing enzymes

Comment:
  Dihydropyridine derivative
  Therapeutic category: 2171
  ATC code: C08CA01
  Chemical structure group: DG00322
  Product (DG00322): D00615<JP/US> D11881<US>
  Product (mixture): D07569<JP> D08488<JP/US> D09743<JP/US> D09745<JP/US> D10243<JP> D10285<US> D10286<US> D10288<US> D10524<JP> D10805<JP> D11069<US>

Cross-references:
  CAS: 111470-99-6
  PubChem: 7847681
  ChEBI: 2669
  LigandBox: D00615
  J-GLOBAL: J417.608A
